Regulon: NmlR regulon
Species: Shewanella baltica OS155
Database: RegPrecise 3
Biological process: Carbonyl stress response
Effector: Diamide
Regulator family: MerR
Regulator locus tag: Sbal_4267
Regulog: NmlR - Shewanellaceae
Regulator type: Transcription factor
Regulation mode: activator
Size: 1 genes in 1 operons
Method: comparative genomics reconstruction; positions are relative to the first gene's start codon

Regulated operons:
Operon pcaC
  Site: CTTAGAGTTAACTCTAAG at -58 (score 7.1)
  pcaC (Sbal_4266): 4-carboxymuconolactone decarboxylase (EC 4.1.1.44)
